Age-related epigenetic drift and phenotypic plasticity loss: implications in prevention of age-related human diseases
Age-related epigenetic drift and phenotypic plasticity loss: implications in prevention of age-related human diseases. Yuanyuan Li, et al. Epigenomics. 2016 Dec;8(12):1637-1651. PMC5618938, Figure 2.

(A) A model of interaction of environmental factors with epigenetic modulators during aging. Environmental factors affect cell function through direct or indirect mechanisms by influencing many epigenetic modulators including chromatin writers (e.g., DNMTs, HMTs and HATs), chromatin eraser enzymes (e.g., TET, HDMTs and HDACs) and various transcriptional factors resulting in dynamic chromatin modifications, which in turn influence gene expression. Epigenetic-mediated phenotypic plasticity attenuation during aging is characterized by a loss of the normal balance between the regulatory epigenetic landmarks and plasticity of response to environmental signals. For example, in young cells, the chromatin (hypothetically) with increased active histone modifications (orange circle, methylated histone tail; green circle, acetylated histone tail) and hypomethylated DNA pattern (red diamond, methylated CpG island, left panel) leads to gene activation in response to balanced environmental stimuli. However, the gene is relatively refractory to environmentally induced activation due to age-dependent epigenetic changes in the gene regulatory region including altered epigenetic landmarks and malfunction of epigenetic modulators such as changes in gene expression, binding ability or enzymatic activity of chromatin writers, erasers and relevant transcriptional factors (represented as distorted shapes, right panel). This results in an altered chromatin structure (compacted chromatin) and regulatory machinery (repressor complex recruitment) in the loci leading to gene silencing (right panel). (B) Schematic representation of mechanistic pathway indicated in (A).DNMT: DNA methyltransferase; HAT: Histone acetylase; HDAC: Histone deacetylase; HDMT: Histone demethylase; HMT: Histone methyltransferase; TET: Ten-eleven translocation.

Candidate Homo sapiens genes, from OCR of the figure and alias matching: SIRT5, SIRT2, SIRT1, SIRT6, HDAC1, HDAC5, HDAC4, HDAC8, HDAC7, HDAC2, SIRT7, HDAC9, SIRT4, HDAC3, HDAC10, SIRT3, HDAC11, HDAC6
